Pathway figure: Model for Sterol Biosynthesis in C. crispusEarly SSR: pathway involving an early sterol side-chain reduction (SSR), also present in solanacean plants (PWY18C3-1)
Paper: Inferring Biochemical Reactions and Metabolite Structures to Understand Metabolic Pathway Drift. Arnaud Belcour, et al. iScience. 2020 Feb 21;23(2):100849. PMC6997860, F5

Caption: A Model for Sterol Biosynthesis in C. crispusEarly SSR: pathway involving an early sterol side-chain reduction (SSR), also present in solanacean plants (PWY18C3-1). In light blue box: late SSR pathway, involving a late sterol SSR, so far only described in C. crispus. Portions identical with the plant sterol biosynthesis pathway (PWY-2541) are also boxed. Ovals indicate molecular transformations.
